Curated chemical-gene interactions, Comparative Toxicogenomics Database (part 12 of 12)
Organism: Rattus norvegicus

- Vitamin B 12 deficiency inhibits the reaction [[Folic Acid affects glutathione metabolic process] which results in increased abundance of the compound], in Placenta (PMID 25003120)
- Vitamin B 6 inhibits the reaction [[Valproic Acid affects glutathione metabolic process] which results in decreased abundance of the compound], in Brain (PMID 34309959)
- Vitamin E inhibits the reaction [[Acrylamide affects glutathione metabolic process] which results in decreased abundance of the compound], in Cerebral Cortex (PMID 38043637)
- Vitamin E inhibits the reaction [[Atrazine affects glutathione metabolic process] which results in decreased abundance of the compound], in Erythrocytes (PMID 20136348)
- [Vitamin K 3 results in increased glutathione metabolic process] which results in decreased abundance of the compound, in Testis (PMID 30536483)
- [Vitamin K affects glutathione metabolic process] which results in increased abundance of the compound, in Serum (PMID 33063951)
- Vitamin K inhibits the reaction [[9,10-Dimethyl-1,2-benzanthracene affects glutathione metabolic process] which results in decreased abundance of the compound], in Serum (PMID 33063951)
- Vitamin K inhibits the reaction [[9,10-Dimethyl-1,2-benzanthracene affects glutathione metabolic process] which results in decreased abundance of the compound], in Liver (PMID 33063951)
- [Vitamin U affects glutathione metabolic process] which results in decreased abundance of the compound, in Brain (PMID 35673974)
- Vitamin U inhibits the reaction [[Galactosamine affects glutathione metabolic process] which results in decreased abundance of the compound], in Brain (PMID 35673974)
- Vitamin U inhibits the reaction [[Pentylenetetrazole affects glutathione metabolic process] which results in increased abundance of the compound], in Brain (PMID 35833322)
- Vitamin U inhibits the reaction [[Valproic Acid affects glutathione metabolic process] which results in decreased abundance of the compound], in Lens, Crystalline (PMID 25504687)
- withaferin A inhibits the reaction [[Cholesterol, Dietary affects glutathione metabolic process] which results in decreased abundance of the compound], in Liver (PMID 35734936)
- [yttrium chloride affects glutathione metabolic process] which results in increased abundance of the compound, in Embryo, Mammalian, Myocytes, Cardiac, Cell Line (PMID 35088107)
- [Zearalenone affects glutathione metabolic process] which results in decreased abundance of the compound, in Testis (PMID 34723416)
- [Zearalenone affects glutathione metabolic process] which results in decreased abundance of the compound, in Epididymis (PMID 34723416)
- [Zearalenone affects glutathione metabolic process] which results in decreased abundance of the compound, in Hypothalamus (PMID 34723416)
- [zinc chloride co-treated with Sodium Selenite] inhibits the reaction [[[lead chloride co-treated with Cadmium Chloride co-treated with Mercuric Chloride co-treated with sodium arsenite] affects glutathione metabolic process] which results in decreased abundance of the compound], in Cerebral Cortex (PMID 36646412)
- [zinc chloride co-treated with Sodium Selenite] inhibits the reaction [[[lead chloride co-treated with Cadmium Chloride co-treated with Mercuric Chloride co-treated with sodium arsenite] affects glutathione metabolic process] which results in decreased abundance of the compound], in Cerebellum (PMID 36646412)
- Zinc inhibits the reaction [[[Lead co-treated with Cadmium co-treated with Mercury co-treated with Arsenic] affects glutathione metabolic process] which results in decreased abundance of the compound], in Liver (PMID 37676925)
- [zinc protoporphyrin affects glutathione metabolic process] which results in increased abundance of the compound, in Spleen (PMID 23525258)
- zinc protoporphyrin inhibits the reaction [[Cadmium affects glutathione metabolic process] which results in decreased abundance of the compound], in Kidney, Cell Line, Transformed, Intracellular Space (PMID 39025289)
- zinc protoporphyrin inhibits the reaction [Resveratrol inhibits the reaction [[Ammonia results in increased glutathione metabolic process] which results in decreased abundance of the compound]], in Astrocytes, Cell Line, Tumor (PMID 26318273)
- zinc protoporphyrin inhibits the reaction [[Resveratrol results in increased glutathione metabolic process] which results in increased abundance of the compound], in Astrocytes, Cell Line, Tumor (PMID 26318273)
- zinc protoporphyrin inhibits the reaction [Tadalafil inhibits the reaction [[Cisplatin results in increased glutathione metabolic process] which results in decreased abundance of the compound]], in Testis (PMID 32621855)
- zinc protoporphyrin promotes the reaction [[[[[Oxygen deficiency co-treated with Blood Glucose deficiency] co-treated with [Oxygen co-treated with Blood Glucose]] co-treated with Ethanol] affects glutathione metabolic process] which results in decreased abundance of the compound], in Liver (PMID 26747958)
- zingerone inhibits the reaction [[9,10-Dimethyl-1,2-benzanthracene affects glutathione metabolic process] which results in decreased abundance of the compound], in Plasma (PMID 31476248)
- zingerone inhibits the reaction [[9,10-Dimethyl-1,2-benzanthracene affects glutathione metabolic process] which results in decreased abundance of the compound], in Mammary Glands, Animal (PMID 31476248)
- zingerone inhibits the reaction [[[Cholesterol, Dietary co-treated with Cholic Acid] affects glutathione metabolic process] which results in decreased abundance of the compound], in Plasma (PMID 33845646)
- zingerone inhibits the reaction [[[Cholesterol, Dietary co-treated with Cholic Acid] affects glutathione metabolic process] which results in decreased abundance of the compound], in Heart (PMID 33845646)
- zingerone inhibits the reaction [[[sodium arsenite results in increased abundance of Arsenic] which affects glutathione metabolic process] which results in decreased abundance of the compound], in Kidney (PMID 36822304)
- zingiberene inhibits the reaction [[Isoproterenol affects glutathione metabolic process] which results in decreased abundance of the compound], in Plasma (PMID 33242989)
- zingiberene inhibits the reaction [[Isoproterenol affects glutathione metabolic process] which results in decreased abundance of the compound], in Heart (PMID 33242989)
- the compound inhibits the reaction [Methyl Parathion results in decreased glutathione peroxidase activity], in Liver (PMID 20100039)
- [Lipopolysaccharides affects glutathione transport] which results in decreased secretion of the compound, in Lung (PMID 39233266)
- the compound inhibits the reaction [bornyl caffeate results in increased JUN kinase activity], in PC12 Cells (PMID 24907532)
- the compound inhibits the reaction [Methyl Parathion results in increased L-aspartate:2-oxoglutarate aminotransferase activity], in Plasma (PMID 20100039)
- the compound inhibits the reaction [Chlorpyrifos results in increased lipid oxidation], in Testis (PMID 23172834)
- the compound inhibits the reaction [bornyl caffeate results in increased MAP kinase activity], in PC12 Cells (PMID 24907532)
- 3-aminobenzamide inhibits the reaction [[Methyl Methanesulfonate results in decreased abundance of the compound] which results in increased membrane lipid catabolic process], in Hepatocytes, Cells, Cultured (PMID 8250968)
- [Buthionine Sulfoximine results in decreased abundance of the compound] promotes the reaction [Zinc results in increased membrane lipid catabolic process], in Substantia Nigra (PMID 11165868)
- [the compound co-treated with Tocopherols] inhibits the reaction [Doxorubicin results in increased membrane lipid catabolic process], in Liver, Microsomes (PMID 7744298)
- [the compound co-treated with Vitamin E] results in decreased membrane lipid catabolic process, in Liver, Microsomes (PMID 7132566)
- the compound deficiency results in increased membrane lipid catabolic process, in Hepatocytes, Cells, Cultured (PMID 8250968)
- the compound inhibits the reaction [Carbon Tetrachloride results in increased membrane lipid catabolic process], in Liver, Microsomes (PMID 6318726)
- the compound inhibits the reaction [Iron results in increased membrane lipid catabolic process], in Cerebral Cortex (PMID 10802221)
- the compound inhibits the reaction [potassium bromate results in increased membrane lipid catabolic process], in Kidney (PMID 1544873)
- the compound inhibits the reaction [[Quercetin co-treated with Copper] results in increased membrane lipid catabolic process], in Liver (PMID 1756517)
- the compound inhibits the reaction [[Quercetin co-treated with Iron] results in increased membrane lipid catabolic process], in Liver (PMID 1756517)
- the compound inhibits the reaction [Tamoxifen results in increased membrane lipid catabolic process], in Mitochondria, Liver (PMID 17283165)
- the compound inhibits the reaction [Zinc results in increased membrane lipid catabolic process], in Brain (PMID 11165868)
- the compound promotes the reaction [alpha-Tocopherol inhibits the reaction [NADP results in increased membrane lipid catabolic process]], in Liver, Cell Nucleus (PMID 2794794)
- the compound promotes the reaction [[NADP co-treated with adenosine diphosphate-ferric chelate] results in increased membrane lipid catabolic process], in Epidermis, Microsomes (PMID 6619568)
- the compound promotes the reaction [NADP results in increased membrane lipid catabolic process], in Epidermis, Microsomes (PMID 6619568)
- the compound promotes the reaction [Vitamin E results in decreased membrane lipid catabolic process], in Microsomes, Liver (PMID 2352452)
- the compound results in decreased membrane lipid catabolic process, in Liver, Microsomes (PMID 8843988)
- [Methyl Methanesulfonate results in decreased abundance of the compound] which results in increased membrane lipid catabolic process, in Hepatocytes, Cells, Cultured (PMID 8250968)
- [S-(1-phenyl-2-hydroxyethyl)cysteine results in decreased abundance of the compound] which results in increased membrane lipid catabolic process, in Kidney Tubules, Proximal (PMID 8661354)
- the compound inhibits the reaction [3,5-dichloroaniline results in decreased membrane organization], in Kidney Cortex, Cells, Cultured (PMID 26808022)
- the compound inhibits the reaction [Disulfiram results in increased positive regulation of apoptotic process], in Osteoblasts (PMID 24496638)
- caffeic acid inhibits the reaction [the compound deficiency promotes the reaction [Glyoxal results in increased positive regulation of cell death]], in Hepatocytes, Cells, Cultured (PMID 25446858)
- caffeic acid inhibits the reaction [the compound deficiency promotes the reaction [Pyruvaldehyde results in increased positive regulation of cell death]], in Hepatocytes, Cells, Cultured (PMID 25446858)
- ethyl ferulate inhibits the reaction [the compound deficiency promotes the reaction [Glyoxal results in increased positive regulation of cell death]], in Hepatocytes, Cells, Cultured (PMID 25446858)
- ethyl ferulate inhibits the reaction [the compound deficiency promotes the reaction [Pyruvaldehyde results in increased positive regulation of cell death]], in Hepatocytes, Cells, Cultured (PMID 25446858)
- ferulaldehyde inhibits the reaction [the compound deficiency promotes the reaction [Glyoxal results in increased positive regulation of cell death]], in Hepatocytes, Cells, Cultured (PMID 25446858)
- ferulaldehyde inhibits the reaction [the compound deficiency promotes the reaction [Pyruvaldehyde results in increased positive regulation of cell death]], in Hepatocytes, Cells, Cultured (PMID 25446858)
- ferulic acid inhibits the reaction [the compound deficiency promotes the reaction [Glyoxal results in increased positive regulation of cell death]], in Hepatocytes, Cells, Cultured (PMID 25446858)
- ferulic acid inhibits the reaction [the compound deficiency promotes the reaction [Pyruvaldehyde results in increased positive regulation of cell death]], in Hepatocytes, Cells, Cultured (PMID 25446858)
- the compound deficiency promotes the reaction [Glyoxal results in increased positive regulation of cell death], in Hepatocytes, Cells, Cultured (PMID 25446858)
- the compound deficiency promotes the reaction [Pyruvaldehyde results in increased positive regulation of cell death], in Hepatocytes, Cells, Cultured (PMID 25446858)
- the compound inhibits the reaction [3-chloro-4-hydroxyaniline results in increased positive regulation of cell death], in Kidney Cortex, Cells, Cultured (PMID 25446496)
- methyl ferulate inhibits the reaction [the compound deficiency promotes the reaction [Glyoxal results in increased positive regulation of cell death]], in Hepatocytes, Cells, Cultured (PMID 25446858)
- methyl ferulate inhibits the reaction [the compound deficiency promotes the reaction [Pyruvaldehyde results in increased positive regulation of cell death]], in Hepatocytes, Cells, Cultured (PMID 25446858)
- p-coumaric acid inhibits the reaction [the compound deficiency promotes the reaction [Glyoxal results in increased positive regulation of cell death]], in Hepatocytes, Cells, Cultured (PMID 25446858)
- p-coumaric acid inhibits the reaction [the compound deficiency promotes the reaction [Pyruvaldehyde results in increased positive regulation of cell death]], in Hepatocytes, Cells, Cultured (PMID 25446858)
- the compound promotes the reaction [Bleomycin promotes the reaction [Iron results in increased positive regulation of DNA catabolic process]], in Liver, Cell Nucleus (PMID 1764212)
- caffeic acid inhibits the reaction [the compound deficiency promotes the reaction [Glyoxal results in decreased positive regulation of mitochondrial membrane potential]], in Hepatocytes, Cells, Cultured (PMID 25446858)
- caffeic acid inhibits the reaction [the compound deficiency promotes the reaction [Pyruvaldehyde results in decreased positive regulation of mitochondrial membrane potential]], in Hepatocytes, Cells, Cultured (PMID 25446858)
- ethyl ferulate inhibits the reaction [the compound deficiency promotes the reaction [Glyoxal results in decreased positive regulation of mitochondrial membrane potential]], in Hepatocytes, Cells, Cultured (PMID 25446858)
- ethyl ferulate inhibits the reaction [the compound deficiency promotes the reaction [Pyruvaldehyde results in decreased positive regulation of mitochondrial membrane potential]], in Hepatocytes, Cells, Cultured (PMID 25446858)
- ferulaldehyde inhibits the reaction [the compound deficiency promotes the reaction [Glyoxal results in decreased positive regulation of mitochondrial membrane potential]], in Hepatocytes, Cells, Cultured (PMID 25446858)
- ferulaldehyde inhibits the reaction [the compound deficiency promotes the reaction [Pyruvaldehyde results in decreased positive regulation of mitochondrial membrane potential]], in Hepatocytes, Cells, Cultured (PMID 25446858)
- ferulic acid inhibits the reaction [the compound deficiency promotes the reaction [Glyoxal results in decreased positive regulation of mitochondrial membrane potential]], in Hepatocytes, Cells, Cultured (PMID 25446858)
- ferulic acid inhibits the reaction [the compound deficiency promotes the reaction [Pyruvaldehyde results in decreased positive regulation of mitochondrial membrane potential]], in Hepatocytes, Cells, Cultured (PMID 25446858)
- the compound deficiency promotes the reaction [Glyoxal results in decreased positive regulation of mitochondrial membrane potential], in Hepatocytes, Cells, Cultured (PMID 25446858)
- the compound deficiency promotes the reaction [Pyruvaldehyde results in decreased positive regulation of mitochondrial membrane potential], in Hepatocytes, Cells, Cultured (PMID 25446858)
- methyl ferulate inhibits the reaction [the compound deficiency promotes the reaction [Glyoxal results in decreased positive regulation of mitochondrial membrane potential]], in Hepatocytes, Cells, Cultured (PMID 25446858)
- methyl ferulate inhibits the reaction [the compound deficiency promotes the reaction [Pyruvaldehyde results in decreased positive regulation of mitochondrial membrane potential]], in Hepatocytes, Cells, Cultured (PMID 25446858)
- p-coumaric acid inhibits the reaction [the compound deficiency promotes the reaction [Glyoxal results in decreased positive regulation of mitochondrial membrane potential]], in Hepatocytes, Cells, Cultured (PMID 25446858)
- p-coumaric acid inhibits the reaction [the compound deficiency promotes the reaction [Pyruvaldehyde results in decreased positive regulation of mitochondrial membrane potential]], in Hepatocytes, Cells, Cultured (PMID 25446858)
- caffeic acid inhibits the reaction [the compound deficiency promotes the reaction [Glyoxal results in increased positive regulation of reactive oxygen species biosynthetic process]], in Hepatocytes, Cells, Cultured (PMID 25446858)
- caffeic acid inhibits the reaction [the compound deficiency promotes the reaction [Pyruvaldehyde results in increased positive regulation of reactive oxygen species biosynthetic process]], in Hepatocytes, Cells, Cultured (PMID 25446858)
- ethyl ferulate inhibits the reaction [the compound deficiency promotes the reaction [Glyoxal results in increased positive regulation of reactive oxygen species biosynthetic process]], in Hepatocytes, Cells, Cultured (PMID 25446858)
- ethyl ferulate inhibits the reaction [the compound deficiency promotes the reaction [Pyruvaldehyde results in increased positive regulation of reactive oxygen species biosynthetic process]], in Hepatocytes, Cells, Cultured (PMID 25446858)
- ferulaldehyde inhibits the reaction [the compound deficiency promotes the reaction [Glyoxal results in increased positive regulation of reactive oxygen species biosynthetic process]], in Hepatocytes, Cells, Cultured (PMID 25446858)
- ferulaldehyde inhibits the reaction [the compound deficiency promotes the reaction [Pyruvaldehyde results in increased positive regulation of reactive oxygen species biosynthetic process]], in Hepatocytes, Cells, Cultured (PMID 25446858)
- ferulic acid inhibits the reaction [the compound deficiency promotes the reaction [Glyoxal results in increased positive regulation of reactive oxygen species biosynthetic process]], in Hepatocytes, Cells, Cultured (PMID 25446858)
- ferulic acid inhibits the reaction [the compound deficiency promotes the reaction [Pyruvaldehyde results in increased positive regulation of reactive oxygen species biosynthetic process]], in Hepatocytes, Cells, Cultured (PMID 25446858)
- the compound deficiency promotes the reaction [Glyoxal results in increased positive regulation of reactive oxygen species biosynthetic process], in Hepatocytes, Cells, Cultured (PMID 25446858)
- the compound deficiency promotes the reaction [Pyruvaldehyde results in increased positive regulation of reactive oxygen species biosynthetic process], in Hepatocytes, Cells, Cultured (PMID 25446858)
- the compound inhibits the reaction [Theophylline results in increased positive regulation of reactive oxygen species biosynthetic process], in Skull, Osteoblasts, Cells, Cultured (PMID 26851681)
- methyl ferulate inhibits the reaction [the compound deficiency promotes the reaction [Glyoxal results in increased positive regulation of reactive oxygen species biosynthetic process]], in Hepatocytes, Cells, Cultured (PMID 25446858)
- methyl ferulate inhibits the reaction [the compound deficiency promotes the reaction [Pyruvaldehyde results in increased positive regulation of reactive oxygen species biosynthetic process]], in Hepatocytes, Cells, Cultured (PMID 25446858)
- p-coumaric acid inhibits the reaction [the compound deficiency promotes the reaction [Glyoxal results in increased positive regulation of reactive oxygen species biosynthetic process]], in Hepatocytes, Cells, Cultured (PMID 25446858)
- p-coumaric acid inhibits the reaction [the compound deficiency promotes the reaction [Pyruvaldehyde results in increased positive regulation of reactive oxygen species biosynthetic process]], in Hepatocytes, Cells, Cultured (PMID 25446858)
- Bongkrekic Acid inhibits the reaction [[Diamide co-treated with the compound] results in increased positive regulation of release of cytochrome c from mitochondria], in Liver, Mitochondria, Liver (PMID 18634816)
- Cyclosporine inhibits the reaction [[Diamide co-treated with the compound] results in increased positive regulation of release of cytochrome c from mitochondria], in Liver, Mitochondria, Liver (PMID 18634816)
- [[Diamide co-treated with the compound] results in increased activity of MGST1 protein] which results in increased positive regulation of release of cytochrome c from mitochondria, in Liver, Mitochondria, Liver (PMID 18634816)
- MGST1 protein affects the reaction [[[Diamide co-treated with the compound] results in increased activity of MGST1 protein] which results in increased positive regulation of release of cytochrome c from mitochondria], in Liver, Mitochondria, Liver (PMID 18634816)
- the compound inhibits the reaction [Chlorpyrifos results in decreased positive regulation of superoxide dismutase activity], in Testis (PMID 23172834)
- the compound inhibits the reaction [Chlorpyrifos results in decreased positive regulation of testosterone secretion], in Testis (PMID 23172834)
- the compound inhibits the reaction [Calcium promotes the reaction [Ryanodine results in increased protein binding]], in Brain, Endoplasmic Reticulum (PMID 29170096)
- the compound inhibits the reaction [[Calcium promotes the reaction [Ryanodine results in increased protein binding]] which affects regulation of ryanodine-sensitive calcium-release channel activity], in Brain, Endoplasmic Reticulum (PMID 29170096)
- the compound promotes the reaction [Lead inhibits the reaction [[Calcium co-treated with Ryanodine] results in increased protein binding]], in Brain, Endoplasmic Reticulum (PMID 29170096)
- the compound promotes the reaction [[Lead inhibits the reaction [[Calcium co-treated with Ryanodine] results in increased protein binding]] which affects regulation of ryanodine-sensitive calcium-release channel activity], in Brain, Endoplasmic Reticulum (PMID 29170096)
- the compound inhibits the reaction [Flutamide results in increased protein modification process], in Liver, Microsomes (PMID 8386241)
- ferulic acid inhibits the reaction [the compound deficiency promotes the reaction [Glyoxal results in increased protein oxidation]], in Hepatocytes, Cells, Cultured (PMID 25446858)
- ferulic acid inhibits the reaction [the compound deficiency promotes the reaction [Pyruvaldehyde results in increased protein oxidation]], in Hepatocytes, Cells, Cultured (PMID 25446858)
- the compound deficiency promotes the reaction [Glyoxal results in increased protein oxidation], in Hepatocytes, Cells, Cultured (PMID 25446858)
- the compound deficiency promotes the reaction [Pyruvaldehyde results in increased protein oxidation], in Hepatocytes, Cells, Cultured (PMID 25446858)
- the compound inhibits the reaction [tetrabromobisphenol A results in increased reactive oxygen species biosynthetic process], in Cerebellum, Neurons, Cells, Cultured (PMID 27718046)
- the compound affects the reaction [[methylmercuric chloride affects reactive oxygen species metabolic process] which affects the abundance of Reactive Oxygen Species], in Cerebellum, Astrocytes, Cells, Cultured, Intracellular Space (PMID 36813253)
- the compound results in decreased regulation of blood pressure, in Cardiovascular System (PMID 9880127)
- [Cisplatin affects regulation of metabolic process] which results in decreased abundance of the compound, in Kidney (PMID 31926187)
- the compound inhibits the reaction [bornyl caffeate affects regulation of mitochondrial membrane potential], in PC12 Cells (PMID 24907532)
- the compound inhibits the reaction [Zinc results in decreased regulation of mitochondrial membrane potential], in Astrocytes, Cells, Cultured (PMID 11880902)
- the compound promotes the reaction [tetrabromobisphenol A affects regulation of mitochondrial membrane potential], in Cerebellum, Neurons, Cells, Cultured (PMID 27718046)
- the compound inhibits the reaction [potassium bromate results in increased regulation of organ growth], in Kidney (PMID 1544873)
- the compound inhibits the reaction [Glucose affects regulation of ventricular cardiac muscle cell membrane repolarization], in Heart Ventricles (PMID 11357477)
- [crocin results in decreased response to gamma radiation] which affects the abundance of the compound, in Testis (PMID 37615252)
- [Dimethylnitrosamine results in increased response to oxidative stress] which results in decreased abundance of the compound, in Liver (PMID 21114986)
- [[Erythrosine co-treated with Tartrazine] affects response to oxidative stress] which results in decreased abundance of the compound, in Hippocampus (PMID 33748463)
- [[Erythrosine co-treated with Tartrazine] affects response to oxidative stress] which results in decreased abundance of the compound, in Prefrontal Cortex (PMID 33748463)
- the compound deficiency results in increased response to oxidative stress, in Hepatocytes, Cells, Cultured (PMID 8250968)
- the compound inhibits the reaction [Doxorubicin results in increased response to oxidative stress], in Myocytes, Cardiac, Cells, Cultured (PMID 12628736)
- the compound inhibits the reaction [Nicotine results in increased response to oxidative stress], in Myocytes, Cardiac (PMID 20339300)
- the compound inhibits the reaction [Rotenone results in increased response to oxidative stress], in PC12 Cells (PMID 18579341)
- the compound inhibits the reaction [tert-Butylhydroperoxide results in increased response to oxidative stress], in Testis (PMID 12423650)
- [Methyl Methanesulfonate results in decreased abundance of the compound] which results in increased response to oxidative stress, in Hepatocytes, Cells, Cultured (PMID 8250968)
- nanocurcumin inhibits the reaction [[Tartrazine results in increased response to oxidative stress] which results in decreased abundance of the compound], in Blood (PMID 33316931)
- [Tartrazine results in increased response to oxidative stress] which results in decreased abundance of the compound, in Blood (PMID 33316931)
- the compound inhibits the reaction [Mercuric Chloride results in increased serotonin secretion], in Mast Cells (PMID 9022032)
- the compound inhibits the reaction [Chlorpyrifos results in decreased spermatogenesis], in Testis (PMID 23172834)
- costus absolute inhibits the reaction [[cupric oxide analog results in increased sulfur compound metabolic process] which results in decreased abundance of the compound], in Myocardium (PMID 36286243)
- [cupric oxide analog results in increased sulfur compound metabolic process] which results in decreased abundance of the compound, in Myocardium (PMID 36286243)
- [sodium chlorate results in increased sulfur compound metabolic process] which results in decreased abundance of the compound, in Kidney (PMID 30144278)
- the compound inhibits the reaction [Methyl Parathion results in decreased superoxide dismutase activity], in Liver (PMID 20100039)
- [Aroclors co-treated with the compound co-treated with Uridine Diphosphate Glucuronic Acid co-treated with Phosphoadenosine Phosphosulfate] results in increased xenobiotic metabolic process, in Microsomes, Liver (PMID 29162470)
- [NADP co-treated with the compound] results in increased xenobiotic metabolic process, in Microsomes, Liver (PMID 27769111)
- [[NADP co-treated with the compound] results in increased xenobiotic metabolic process] which results in increased oxidation of and results in increased glutathionylation of saracatinib, in Microsomes, Liver (PMID 27769111)

Compound: Glutathione (MeSH D005978)
